molybdate transport system ATP-binding protein
KEGG ortholog K05776
Symbol: modF

Pathways
* ABC transporters (map02010)

Functional classification
* KEGG Orthology (KO) > Brite Hierarchies > Protein families: signaling and cellular processes > Transporters
* Transporters > ABC transporters, prokaryotic type > Mineral and organic ion transporters > Molybdate transporter

Genes in model organisms
* Escherichia coli K-12 MG1655: modF

Cross-references
* COG: COG1119

References
* Walkenhorst HM et al. Molecular analysis of the molybdate uptake operon, modABCD, of Escherichia coli and modR, a regulatory gene. Microbiol Res 150:347-61 (1995) PMID:8564363
* Rech S et al. Regulation of the molybdate transport operon, modABCD, of Escherichia coli in response to molybdate availability. J Bacteriol 177:1023-9 (1995) PMID:7860583
